Reaction: SG-Tyr(NO2)-R (MNXM1137417) + 2-Aminobenzoyl-SVTLQ (MNXM1137418) = 2-Aminobenzoyl-SVTLQSG-Tyr(NO2)-R (MNXM1137419) + H2O (WATER)
Not balanced or not checked.
Compounds:
- SG-Tyr(NO2)-R (MNXM1137417; sabiorkM:32008)
- 2-Aminobenzoyl-SVTLQ (MNXM1137418; sabiorkM:32009)
- 2-Aminobenzoyl-SVTLQSG-Tyr(NO2)-R (MNXM1137419; sabiorkM:32010)
- H2O (WATER; mnx:WATER), H2O, charge 0, SMILES [H]O[H]

The same reaction in each source database:
- SABIO-RK: H2O + 2-Aminobenzoyl-SVTLQSG-Tyr(NO2)-R = SG-Tyr(NO2)-R + 2-Aminobenzoyl-SVTLQ

Names: SARS coronavirus main proteinase
EC numbers: 3.4.22.69 (SARS coronavirus main proteinase)
Source identifiers: SABIO-RK 15704
MetaNetX MNXR195098
